BST2: innate immunity interactions
Curated in InnateDB. Organism: Homo sapiens.

- BST2 interacts with LILRA4 (physical association). surface plasmon resonance, PMID 19564354